CENPQ: pathway-derived functional interactions
Reactome functional interaction network. Organism: Homo sapiens.

CENPQ is acted on by [catalysis, same complex, shared input] PLK1.
CENPQ is acted on by [catalysis] CCNB1, CCNB2, CDK1, ESPL1.
CENPQ is functionally linked, without direction, to [same complex, same reaction, shared input] CDC42, DIAPH2.
CENPQ is functionally linked, without direction, to [same complex, shared input] AHCTF1, AURKB, B9D2, BIRC5, BUB1, BUB1B, BUB3, CDC20, CDCA5, CDCA8, CENPA, CENPC, CENPE, CENPF, CENPH, CENPI, CENPK, CENPL, CENPM, CENPN, CENPO, CENPP, CENPS, CENPT, CENPU, CKAP5, CLASP1, CLASP2, CLIP1, DSN1, DYNC1H1, DYNC1I1, DYNC1I2, DYNC1LI1, DYNC1LI2, DYNLL1, DYNLL2, EML4, ERCC6L, H4C1, HJURP, INCENP, ITGB3BP, KIF18A, KIF2A, KIF2B, KIF2C, KNL1, KNTC1, MAD1L1, MAD2L1, MAPRE1, MIS12, MIS18A, MIS18BP1, NDC80, NDE1, NDEL1, NPM1, NSL1, NUDC, NUF2, NUP107, NUP133, NUP160, NUP37, NUP43, NUP85, NUP98, OIP5, PAFAH1B1, PDS5A, PDS5B, PMF1, PPP1CC, RAD21, RANBP2, RANGAP1, RBBP4, RBBP7, RCC2, RPS27, RSF1, RUVBL1, SEC13, SEH1L, SGO1, SGO2, SKA1, SKA2, SMARCA5, SMC1A, SMC3, SPC24, SPC25, SPDL1, STAG1, STAG2, TAOK1, WAPL, XPO1, ZW10, ZWILCH, ZWINT.
CENPQ is functionally linked, without direction, to [same complex] CENPW, CENPX.